PRPP biosynthesis I

Organism: Mus musculus
Source: MouseCyc (gene list; steps from MetaCyc)

Steps:
1. D-ribose 5-phosphate + ATP => H+ + 5-phospho-α-D-ribose 1-diphosphate + AMP (EC 2.7.6.1; PRPPSYN-RXN)

Genes (7): Mipol1, Prps1l3, Prps1l1, Prps2, Prps1, Prpsap1, Prpsap2

Identifier: PWY0-662
Synonyms: PRPP biosynthesis,5-phosphoribosyl 1-pyrophosphate biosynthesis
Pathway class: Sugar Phosphate Biosynthesis
Part of: superpathway of histidine, purine, and pyrimidine biosynthesis
Linked pathways: D-ribose 5-phosphate -> pentose phosphate pathway (non-oxidative branch) I -> ribose phosphorylation
Expected taxonomic range: Eukaryota; Archaea; Bacteria
